Proposing a mechanism for VPA, linking epilepsy and bipolar disorder with the phosphoinositide salvage pathway
Diacylglycerol kinase (DGKA) regulates the effect of the epilepsy and bipolar disorder treatment valproic acid in Dictyostelium discoideum. Elizabeth Kelly, et al. Dis Model Mech. 2018 Sep 1;11(9):dmm035600. PMC6176992, Fig. 7

Proposing a mechanism for VPA, linking epilepsy and bipolar disorder with the phosphoinositide salvage pathway. Phosphoinositide signalling (pink oval) has been widely shown to be deregulated in seizures and epilepsy, is regulated by VPA, and is dependent upon the salvage pathway involving DAG and DGKs. In addition, protein kinase C (PKC) activity is regulated by DAG, and numerous studies have described changes in PKC pathway activation in bipolar disorder studies (blue oval), in which patients are treated with VPA or lithium. Our data, based on the model system Dictyostelium, suggest that loss of the DGK enzyme reduces the effect of both VPA and lithium, and reduces DAG levels, and that both compounds (and other potential new epilepsy treatments) function to commonly elevate DAG levels. Further pre-clinical and clinical studies are therefore needed to investigate DAG and related signalling as a target pathway in the treatment of both disorders.
